SynGO synapse annotation of WNT3A
GO-CAM causal activity model. Organism: Homo sapiens.
Rationale: Fig.6: "Wnt proteins that activate β-catenin signaling increase presynaptic inputs" - "Application of Wnt3a, Wnt7a, or Wnt7b increased the number of excitatory presynaptic puncta (Figure 6A-F), suggesting that canonical Wnt signaling positively influences synapse formation.". Experimental description: - "Hippocampi were dissected from P0 Long Evans rats, dissociated, and plated..." - Species of Wnt3a is human (traced back via supplier R&D systems)

Annotated activities:
1. activity of WNT3A [PMID 18986540]
   part of: regulation of synapse organization (occurs in glutamatergic synapse (part of hippocampal formation)) [PMID 18986540]

Gene products: WNT3A